Reaction: 3-Hydroxyoctadecanoyl-CoA <=> (2E)-Octadecenoyl-CoA + H2O
KEGG reaction R07760

Equation
3-Hydroxyoctadecanoyl-CoA <=> (2E)-Octadecenoyl-CoA + H2O

Compounds
H2O (C00001, H2O)
3-Hydroxyoctadecanoyl-CoA (C16217, C39H70N7O18P3S)
(2E)-Octadecenoyl-CoA (C16218, C39H68N7O17P3S)

Substrate-product pairs
3-Hydroxyoctadecanoyl-CoA / (2E)-Octadecenoyl-CoA (RC01095)

Pathways
Biosynthesis of unsaturated fatty acids (map01040)
Fatty acid metabolism (map01212)

Enzymes
very-long-chain (3R)-3-hydroxyacyl-CoA dehydratase (EC 4.2.1.134)

Orthologs
very-long-chain (3R)-3-hydroxyacyl-CoA dehydratase (HACD, PHS1, K10703): human HACD2, HACD4, HACD3, HACD1; budding yeast PHS1; Arabidopsis PAS2, AT5G59770
